Reaction class: C1a-C1b:*-S1a:C1b-C1b; C5a-C1c:O5a+*-*+N1a:C1b+C6a-C1b+C6a
KEGG reaction class RC00487 (atom-type changes at the reaction centre, the different atoms and the matched atoms)

[Substrate-product pairs]
2-Oxobutanoate / L-Homocysteine

[Reactions]
L-Homocysteine + H2O <=> Hydrogen sulfide + Ammonia + 2-Oxobutanoate (R01283)

[Orthologs]
cystathionine gamma-lyase / homocysteine desulfhydrase [EC:4.4.1.1 4.4.1.2] (K17217)
